Reaction: a tRNA precursor with a 5' extension and a short 3' extension (MNXM6226) + nucleoside 5'-phosphate (MNXM737906) = a tRNA precursor with a 5' extension and a long 3' trailer (MNXM8463)
Not balanced or not checked.
Compounds:
- a tRNA precursor with a 5' extension and a short 3' extension (MNXM6226; metacycM:CPD0-2352)
- nucleoside 5'-phosphate (MNXM737906; chebi:16701), C5H9O6P*2, charge 0, SMILES [*][C@@H]1[C@H](O)[C@@H](COP(=O)(O)O)O[C@H]1[*]
- a tRNA precursor with a 5' extension and a long 3' trailer (MNXM8463; metacycM:CPD0-2351)

The same reaction in each source database:
- ModelSEED: CPD0-2351 = CPD0-2352 + Nucleoside-Monophosphates

Names: RXN0-6479.c; exoribonuclease II
EC numbers: 3.1.13.1 (exoribonuclease II)
Source identifiers: ModelSEED rxn26401
MetaNetX MNXR177729
